Reaction: diphosphate + AMP + Protein N6-(lipoyl)lysine = (R)-lipoate + ATP + [Lipoyl-carrier protein]-L-lysine
Not balanced or not checked.
Compounds:
- diphosphate (MNXM11; chebi:33019), HO7P2, charge -3, SMILES [H]OP(=O)([O-])OP(=O)([O-])[O-]
- AMP (MNXM728294; chebi:456215), C10H12N5O7P, charge -2, SMILES NC1=NC=NC2=C1N=CN2[C@@H]1O[C@H](COP(=O)([O-])[O-])[C@@H](O)[C@H]1O
- Protein N6-(lipoyl)lysine (MNXM741251; keggC:C16237), C8H14NOS2*, charge 0, SMILES [*]NC(=O)CCCC[C@@H]1CCSS1
- (R)-lipoate (MNXM1371179; chebi:83088), C8H13O2S2, charge -1, SMILES O=C([O-])CCCC[C@@H]1CCSS1
- ATP (MNXM3; chebi:30616), C10H12N5O13P3, charge -4, SMILES NC1=NC=NC2=C1N=CN2[C@@H]1O[C@H](COP(=O)([O-])OP(=O)([O-])OP(=O)([O-])[O-])[C@@H](O)[C@H]1O
- [Lipoyl-carrier protein]-L-lysine (MNXM91491; keggC:C16240), H5N*, charge 0, SMILES [H]N([H])[*]([H])([H])[H]

The same reaction in each source database:
- KEGG: ATP + (R)-Lipoate + [Lipoyl-carrier protein]-L-lysine <=> Protein N6-(lipoyl)lysine + AMP + Diphosphate

Names: [lipoyl-carrier protein]-L-lysine:lipoate ligase (AMP-forming); lipoate--protein ligase
EC numbers: 6.3.1.20 (lipoate--protein ligase)
Source identifiers: KEGG R11143
MetaNetX MNXR114442
